Organism: Erwinia tasmaniensis (strain DSM 17950 / CFBP 7177 / CIP 109463 / NCPPB 4357 / Et1/99)

Sub-pathway: protein N(6)-(lipoyl)lysine from octanoyl-[acyl-carrier-protein]
Step 1 of 2: Octanoyltransferase, gene lipB (ETA_23580), UniProt B2VBK0, EC 2.3.1.181
  octanoyl-[ACP] + L-lysyl-[protein] = N(6)-octanoyl-L-lysyl-[protein] + holo-[ACP] + H(+) [RHEA:17665]
  Location: Cytoplasm
  Evidence for the pathway: by sequence model
Step 2 of 2: Lipoyl synthase, gene lipA (ETA_23590), UniProt B2VBK1, EC 2.8.1.8
  [[Fe-S] cluster scaffold protein carrying a second [4Fe-4S](2+) cluster] + N(6)-octanoyl-L-lysyl-[protein] + 2 oxidized [2Fe-2S]-[ferredoxin] + 2 S-adenosyl-L-methionine + 4 H(+) = [[Fe-S] cluster scaffold protein] + N(6)-[(R)-dihydrolipoyl]-L-lysyl-[protein] + 4 Fe(3+) + 2 hydrogen sulfide + 2 5'-deoxyadenosine + 2 L-methionine + 2 reduced [2Fe-2S]-[ferredoxin] [RHEA:16585]
  Cofactors: [4Fe-4S] cluster
  Location: Cytoplasm
  Function: Catalyzes the radical-mediated insertion of two sulfur atoms into the C-6 and C-8 positions of the octanoyl moiety bound to the lipoyl domains of lipoate-dependent enzymes, thereby converting the octanoylated domains into lipoylated derivatives.
  Evidence for the pathway: by sequence model

Pathway: protein lipoylation via endogenous pathway (protein modification) in Erwinia tasmaniensis (strain DSM 17950 / CFBP 7177 / CIP 109463 / NCPPB 4357 / Et1/99).
